# Manganese(2+)
KEGG compound C19610
Also called: Mn2+; Mn(II)

## Properties
- Formula: Mn
- Exact mass: 54.9380
- Mol weight: 54.94

## Reactions
- 2 Manganese(2+) + Hydrogen peroxide + 2 H+ <=> 2 Manganese(3+) + 2 H2O (R00011, EC 1.11.1.13, 1.11.1.16)
- 4 Manganese(2+) + 2 Oxygen + 4 H2O <=> 4 Mn(IV)O2 + 8 H+ (R11880, EC 1.16.3.3)
- 4 Manganese(2+) + Oxygen + 4 H+ <=> 4 Manganese(3+) + 2 H2O (R11881, EC 1.16.3.3)

## Pathways
- Alzheimer disease (map05010)

## Networks
- Alzheimer disease (nt06460)
- Parkinson disease (nt06463)
- Pathways of neurodegeneration (nt06466)
- Lysosome (nt06551)

## Cross-references
- PubChem: 124490279
- PDB-CCD: MN[PDBj]
